# Thbs
Organism: Mus musculus

Receptors in cell-cell communication lists:
Itga2b+Itgb3: listed by Baccin 2020; ecm ligand; curators' verdict: correct; PMID 16988024
Itga6+Itgb1: listed by Baccin 2020; ecm ligand; curators' verdict: correct; PMID 16988024